Model for the Activation of the HSP70A Promoter by MgProto and Heme.A strongly abbreviated pathway for the synthesis of heme and chlorophyll, starting with Glu, is indicated
Heme, a Plastid-Derived Regulator of Nuclear Gene Expression in Chlamydomonas. Erika D. von Gromoff, et al. Plant Cell. 2008 Mar;20(3):552-567. PMC2329926, F11

Model for the Activation of the HSP70A Promoter by MgProto and Heme.A strongly abbreviated pathway for the synthesis of heme and chlorophyll, starting with Glu, is indicated. (1) Feedback inhibition of GluTR by heme; (2) feedback regulation from the Mg-tetrapyrrole branch of the pathway mediated by the Flu protein (); (3) a direct activating effect of light on the first steps of tetrapyrrole biosynthesis. Details of the model are presented in the Discussion.
